MNXR165589: UDP-N-acetylglucosamine--dolichyl-phosphate N-acetylglucosaminephosphotransferase

Reaction: UDP-N-acetyl-alpha-D-glucosamine (MNXM1104529) + a di-trans,poly-cis-dolichyl phosphate (MNXM1560871) = UMP (MNXM1104823) + an N-acetyl-alpha-D-glucosaminyl-diphospho-di-trans,poly-cis-dolichol (MNXM1560877)
Not balanced or not checked.
EC numbers: 2.7.8.15 (UDP-N-acetylglucosamine--dolichyl-phosphate N-acetylglucosaminephosphotransferase)

The same reaction in each source database:
- Rhea 13289: a di-trans,poly-cis-dolichyl phosphate + UDP-N-acetyl-alpha-D-glucosamine = an N-acetyl-alpha-D-glucosaminyl-diphospho-di-trans,poly-cis-dolichol + UMP
